MiRNAs implicated in neurodegeneration
Neuronal dark matter: the emerging role of microRNAs in neurodegeneration. Emily F. Goodall, et al. Front Cell Neurosci. 2013;7:178. PMC3794211, F2

MiRNAs implicated in neurodegeneration. A diagram to summarize the miRNA dysfunction networks in Alzheimer's disease, Parkinson's disease, amyotrophic lateral sclerosis and Huntington's disease. Blue boxes indicate pathogenic processes, green circles are affected genes/proteins and the miRNAs are in purple boxes. Arrows indicate the direction of the interactions, culminating in the common pathway of neurodegeneration.

Possible Homo sapiens genes, matched automatically to the figure's text: LRRK2, SNCA, HTT, TBP, APP, REST, ADAM10, MIR296, FUS
Possible Mus musculus genes, matched automatically to the figure's text: Lrrk2, dp, Snca, Htt, Tbp, ap, App, Rest, Adam10, Mir296, Fus
